SynGO synapse annotation of Gabra2
Organism: Mus musculus
Type: Gene Ontology causal activity model
Rationale: "Silver-intensified immunogold reaction for the α2 subunit revealed intense labeling of symmetric synapses (Figures 4C,D)." Note: staining is more centered around the postsynapse. No quantification was included. - Based on the known transmembrane topology of the protein, the "integral component of ... membrane" term was chosen.. Experimental description: "Functional expression of the GABAA receptor α2 and α3 subunits at synapses between intercalated medial paracapsular neurons of mouse amygdala"

Annotated activities:
1. activity of Gabra2 [electron microscopy, immunodetection assay: PMID 22666188]
   occurs in: postsynaptic specialization membrane (part of GABA-ergic synapse (part of amygdala)) [PMID 22666188]

Gene products: Gabra2